Ortholog: 3alpha-hydroxysteroid 3-dehydrogenase / chlordecone reductase
KEGG ortholog K00037
Symbol: AKR1C4
EC: 1.1.1.50, 1.1.1.357, 1.1.1.225

Reactions catalysed
- Androsterone + NAD+ <=> 5alpha-Androstane-3,17-dione + NADH + H+ (R02476)
- Androsterone + NADP+ <=> 5alpha-Androstane-3,17-dione + NADPH + H+ (R02477)
- Etiocholanolone + NAD+ <=> 5beta-Androstane-3,17-dione + NADH + H+ (R04309)
- Etiocholanolone + NADP+ <=> 5beta-Androstane-3,17-dione + NADPH + H+ (R04310)
- 3alpha,7alpha-Dihydroxy-5beta-cholestane + NAD+ <=> 7alpha-Hydroxy-5beta-cholestan-3-one + NADH + H+ (R04818)
- 3alpha,7alpha-Dihydroxy-5beta-cholestane + NADP+ <=> 7alpha-Hydroxy-5beta-cholestan-3-one + NADPH + H+ (R04819)
- 3alpha,7alpha,12alpha-Trihydroxy-5beta-cholestane + NAD+ <=> 7alpha,12alpha-Dihydroxy-5beta-cholestan-3-one + NADH + H+ (R04824)
- 3alpha,7alpha,12alpha-Trihydroxy-5beta-cholestane + NADP+ <=> 7alpha,12alpha-Dihydroxy-5beta-cholestan-3-one + NADPH + H+ (R04825)
- Tetrahydrocortisone + NAD+ <=> 17alpha,21-Dihydroxy-5beta-pregnane-3,11,20-trione + NADH + H+ (R04829)
- Tetrahydrocortisone + NADP+ <=> 17alpha,21-Dihydroxy-5beta-pregnane-3,11,20-trione + NADPH + H+ (R04830)
- Urocortisol + NAD+ <=> Dihydrocortisol + NADH + H+ (R04832)
- Urocortisol + NADP+ <=> Dihydrocortisol + NADPH + H+ (R04833)
- 3alpha,11beta,21-Trihydroxy-20-oxo-5beta-pregnan-18-al + NAD+ <=> 11beta,21-Dihydroxy-3,20-oxo-5beta-pregnan-18-al + NADH + H+ (R04835)
- 3alpha,11beta,21-Trihydroxy-20-oxo-5beta-pregnan-18-al + NADP+ <=> 11beta,21-Dihydroxy-3,20-oxo-5beta-pregnan-18-al + NADPH + H+ (R04836)
- Tetrahydrocorticosterone + NAD+ <=> 11beta,21-Dihydroxy-5beta-pregnane-3,20-dione + NADH + H+ (R04837)
- Tetrahydrocorticosterone + NADP+ <=> 11beta,21-Dihydroxy-5beta-pregnane-3,20-dione + NADPH + H+ (R04838)
- 3alpha,21-Dihydroxy-5beta-pregnane-11,20-dione + NAD+ <=> 21-Hydroxy-5beta-pregnane-3,11,20-trione + NADH + H+ (R04842)
- 3alpha,21-Dihydroxy-5beta-pregnane-11,20-dione + NADP+ <=> 21-Hydroxy-5beta-pregnane-3,11,20-trione + NADPH + H+ (R04843)
- Pregnanolone + NAD+ <=> 5beta-Pregnane-3,20-dione + NADH + H+ (R04845)
- Pregnanolone + NADP+ <=> 5beta-Pregnane-3,20-dione + NADPH + H+ (R04846)
- Androstan-3alpha,17beta-diol + NADP+ <=> Dihydrotestosterone + NADPH + H+ (R08963)
- 5alpha-Pregnan-17alpha-ol-3,20-dione + NADH + H+ <=> 5alpha-Pregnane-3alpha,17alpha-diol-20-one + NAD+ (R13216)
- 5alpha-Pregnan-17alpha-ol-3,20-dione + NADPH + H+ <=> 5alpha-Pregnane-3alpha,17alpha-diol-20-one + NADP+ (R13217)

Pathways
- Primary bile acid biosynthesis (map00120)
- Steroid hormone biosynthesis (map00140)
- Metabolic pathways (map01100)
- Chemical carcinogenesis - reactive oxygen species (map05208)

Modules
- Bile acid biosynthesis, cholesterol => cholate/chenodeoxycholate (M00104)
- C19-Steroid hormone biosynthesis (androgen backdoor pathway), pregnenolone => androsterone => dihydrotestosterone (M00977)

Diseases
- 46,XY gonadal dysgenesis (H00607)

Functional classification
- Enzymes > 1. Oxidoreductases > 1.1  Acting on the CH-OH group of donors > 1.1.1  With NAD+ or NADP+ as acceptor > 1.1.1.50  3alpha-hydroxysteroid 3-dehydrogenase (Si-specific)
- Enzymes > 1. Oxidoreductases > 1.1  Acting on the CH-OH group of donors > 1.1.1  With NAD+ or NADP+ as acceptor > 1.1.1.225  chlordecone reductase
- Enzymes > 1. Oxidoreductases > 1.1  Acting on the CH-OH group of donors > 1.1.1  With NAD+ or NADP+ as acceptor > 1.1.1.357  3alpha-hydroxysteroid 3-dehydrogenase

Genes in model organisms
- Homo sapiens (human): AKR1C4

Cross-references
- GO: 0047042 0047743

References
- Penning TM and Sharp RB. Prostaglandin dehydrogenase activity of purified rat liver 3 alpha-hydroxysteroid dehydrogenase. Biochem Biophys Res Commun 148:646-52 (1987) PMID:3479982
- Deyashiki Y et al. Molecular cloning of two human liver 3 alpha-hydroxysteroid/dihydrodiol dehydrogenase isoenzymes that are identical with chlordecone reductase and bile-acid binder. Biochem J 299 ( Pt 2):545-52 (1994) PMID:8172617
- Winters CJ et al. Isolation and characterization of cloned cDNAs encoding human liver chlordecone reductase. Biochemistry 29:1080-7 (1990) PMID:2187532
